Automatic matches of the figure's words to Homo sapiens gene names (unchecked): ARID4B

Caption: Representative metabolic pathway maps of significantly altered metabolites during proliferation and differentiation. Key metabolites related to (A) Pantothenate and CoA biosynthesis and Arginine and Proline metabolism that display significant alteration during proliferation and (B) Glutathione metabolism, (C) Tryptophan metabolism during differentiation. Colored boxes represent identified metabolites. Images were modified from map00770 and map00220 respectively for (A), map00480 for (B), and map00380 for (C) from the KEGG database (https://www.kegg.jp).
Paper: Metabolomic analysis of primary human skeletal muscle cells during myogenic progression. Ashok Kumar, et al. Sci Rep. 2020;10:11824. PMC7366914, F5a
Pathway figure: Metabolomic analysis of primary human skeletal muscle cells during myogenic progression
